Relations of Homo sapiens CEND1 in Comparative Toxicogenomics Database, through Pathway Commons

CEND1 is affected by 2-methylcholine [PMID 21179406]; Cuprizon [PMID 34122009]; N(alpha)-methyl-L-tryptophan [PMID 31054353]; Resveratrol [PMID 23557933]; acrylamide [PMID 32763439]; aldehyde [PMID 25014914]; all-trans-retinoic acid [PMID 23724009]; aristolochic acid A [PMID 33212167]; benzo[a]pyrene [PMID 27901495]; bisphenol A [PMID 25181051, 27685785, 30816183, 32156529, 34947998]; butanal [PMID 26079696]; cannabidiol [PMID 34122009]; cisplatin [PMID 27392435]; dexamethasone [PMID 25047013]; ethylparaben [PMID 37690743]; lead(0) [PMID 28903495]; pentanal [PMID 26079696]; potassium dichromate [PMID 23718831]; propanal [PMID 26079696]; sunitinib [PMID 31533062]; temozolomide [PMID 31758290]; triclosan [PMID 30510588]; valproic acid [PMID 17963808, 25979313, 28001369, 29154799].